SULF2 (sulfatase 2)
Signalling relations curated in SPIKE. Organism: Homo sapiens.

- Interacts with: EXOC5 (IP) [PMID 16713569]